# TRIM25 (tripartite motif containing 25)

Organism: Homo sapiens
Source: PhosphoSitePlus regulatory sites

Modified sites with a known effect (4):
- S12 phosphorylation: CPLAEELsCSICLEP | function: protein stabilization; molecular association, regulation; activity, inhibited | process: carcinogenesis, induced; cell growth, induced; signaling pathway regulation | protein binding: TRIM25 (disrupted) | note: dimerization decreased in S12D mutant | PMID 31186535
- S100 phosphorylation: PARASAPsPNAQVAC | function: molecular association, regulation | protein binding: ITPKB (induced) | PMID 38438346
- Y278 phosphorylation: NSKFDTIyQILLKKK | function: ubiquitination; enzymatic activity, induced | process: transcription, induced; signaling pathway regulation | note: induces K63-linked polyubiquitination of RIG-I | PMID 30100205
- K439 ubiquitylation: NSTSLKAkVLETFLA | function: protein degradation; protein stabilization; intracellular localization | note: USP44 recruits and stabilizes TRIM25 and inhibits its ubiquitylation  and promotes the ubiquitiylation and degradation of Ku80. USP44 increases the radiosensitivity of NPC nasopharyngeal carcinoma cells (NPC) in vivo. | PMID 35079021

Protein type: EC 6.3.2.19; EC 6.3.2.n3; Ligase; Nuclear receptor co-regulator; Transcription factor; UBIQUITIN LIGASE; Ubiquitin conjugating system; Ubiquitin ligase
UniProt: Q14258
